Organism: Bacillus subtilis 168
Source: SubtiWiki functional category

Genes and their functions:
- aimA (BSU_02120): low affinity uptake of serine, glutamate, asparagine, glycine, alanine, and beta-alanine
   product: amino acid importer A
   reaction: uptake of serine [PMID 32743959], glutamate [PMID 33481774], asparagine [PMID 38193659], glycine [PMID 38470260], diaminopropionate [PMID 38470260], alanine [PMID 38470260], and beta-alanine [PMID 38470260] (symport with H+)
   kinetics: KS for glutamate:; - 3.2 mM (at external KCl concentration of 0.1 mM) [PMID 33481774]; - 2.3 mM (at external KCl concentration of 5 mM) [PMID 33481774]
   localization: membrane [PMID 18763711]
- asnB (BSU_30540): control of peptidoglycan hydrolysis
   product: asparagine synthetase (glutamine-hydrolysing)
   EC: 6.3.5.4
   reaction: ATP + H2O + L-aspartate + L-glutamine => AMP + diphosphate + H+ + L-asparagine + L-glutamate (according to UniProt); amidation of meso-diaminopimelic (mDAP) acid in peptidoglycan [PMID 28317238]
   essential: yes
- asnH (BSU_39920): biosynthesis of asparagine
   product: asparagine synthetase (glutamine-hydrolysing)
   EC: 6.3.5.4
   reaction: ATP + H2O + L-aspartate + L-glutamine => AMP + diphosphate + H+ + L-asparagine + L-glutamate (according to UniProt)
- asnO (BSU_10790): biosynthesis of asparagine
   product: asparagine synthetase (glutamine-hydrolysing)
   EC: 6.3.5.4
   reaction: ATP + H2O + L-aspartate + L-glutamine => AMP + diphosphate + H+ + L-asparagine + L-glutamate (according to UniProt)
- aspB (BSU_22370): biosynthesis of aspartate
   product: aspartate transaminase
   EC: 2.6.1.1
   reaction: 2-oxoglutarate + L-aspartate => L-glutamate + oxaloacetate (according to UniProt)
   cofactors: PLP
   localization: cytoplasm (according to Swiss-Prot)
- bcaP (BSU_09460): uptake of branched-chain amino acids, threonine, serine, and asparagine
   product: amino acid transporter
   reaction: high affinity uptake of isoleucine and valine [PMID 25645558], (symport with H+); uptake of threonine [PMID 32743959], (symport with H+); uptake of serine [PMID 32743959], (symport with H+); uptake of asparagine [PMID 38193659], (symport with H+); uptake of diaminopropionic acid [PMID 38470260], (symport with H+)
   localization: cell membrane [PMID 18763711]
- yveA (BSU_34470): unknown
   product: similar to aspartate/ glutamate transporter
   localization: cell membrane (according to UniProt)

This is the category Biosynthesis/ acquisition of aspartate/ asparagine

Parent categories: Metabolism > Amino acid/ nitrogen metabolism > Biosynthesis/ acquisition of amino acids
